Target: ABHD2
Organism: Homo sapiens
Identifier: P08910
Protein name: Monoacylglycerol lipase ABHD2

Regulation collected from pathway and interaction resources:
1. ESR1 (Estrogen receptor) regulates transcription of ABHD2 [HTRIdb, PAZAR, ReMap, DoRothEA confidence B; PMID 18414489]
2. FOS (Protein c-Fos) regulates transcription of ABHD2 [HOCOMOCO, PAZAR, DoRothEA confidence C; PMID 20139302]

Intercellular roles and location: intracellular, plasma membrane, receptor, transmembrane, transmembrane predicted